MNXR120398: reaction in the MetaNetX namespace

Reaction: arabidopaldehyde + H2O2 = 2-hydroxy-4-[(1E)-3-oxoprop-1-en-1-yl]-2H-pyran-6-carboxylate + O2
Mass and charge balanced.
Compounds:
- arabidopaldehyde (MNXM163757; metacycM:CPD-18128), C9H5O5, charge -1, SMILES O=C/C=C/C1=CC(=O)OC(C(=O)[O-])=C1
- H2O2 (MNXM732620; chebi:16240), H2O2, charge 0, SMILES [H]OO[H]
- 2-hydroxy-4-[(1E)-3-oxoprop-1-en-1-yl]-2H-pyran-6-carboxylate (MNXM164134; metacycM:CPD-18127), C9H7O5, charge -1, SMILES O=C/C=C/C1=CC(O)OC(C(=O)[O-])=C1
- O2 (MNXM735438; chebi:15379), O2, charge 0, SMILES O=O
EC numbers: 1.1.3

The same reaction in each source database:
- MetaCyc RXN-16810: 2-hydroxy-4-[(1E)-3-oxoprop-1-en-1-yl]-2H-pyran-6-carboxylate + dioxygen => arabidopaldehyde + hydrogen peroxide
- ModelSEED rxn45104: O2 + 2-hydroxy-4-[(1E)-3-oxoprop-1-en-1-yl]-2H-pyran-6-carboxylate = H2O2 + arabidopaldehyde
